Curated lipid reactions of one Homo sapiens enzyme (SwissLipids):

- 1 N-acyl (9R)-hydroperoxy-(10E,12Z)-octadecadienoate octadecasphing-4E-enine => 1 N-acyl-(9R,10R)-epoxy-(13R)-hydroxy-(11E)-octadecenoate (4E)-octadecasphin-4-enine [RHEA:41244]
- (12R)-hydroperoxy-(5Z,8Z,10E,14Z)-eicosatetraenoate => (8R)-hydroxy-(11R,12R)-epoxy-(5Z,9E,14Z)-eicosatrienoate [RHEA:37940]
- 12(S)-HPETE => (8R)-hydroxy-(11S,12S)-epoxy-(5Z,9E,14Z)-eicosatrienoate [RHEA:37956]
- 15(S)-HPETE => (13R)-hydroxy-(14S,15S)-epoxy-(5Z,8Z,11Z)-eicosatrienoate [RHEA:37960]
- 12(S)-HPETE => (10R)-hydroxy-(11S,12S)-epoxy-(5Z,8Z,14Z)-eicosatrienoate [RHEA:37952]
- (5S)-hydroperoxy-(6E,8Z,11Z,14Z)-eicosatetraenoate => 7R-hydroxy-5S,6S-epoxy-(8Z,11Z,14Z)-eicosatrienoate [RHEA:41252]
- (13S)-hydroperoxy-(9Z,11E)-octadecadienoate => 11-hydroxy-(12S,13S)-epoxy-(9Z)-octadecenoate [RHEA:50213]
- (13S)-hydroperoxy-(9Z,11E)-octadecadienoate => H2O + 13-oxo-9Z,11E-ODE (1-) [RHEA:48717]
- (12R)-hydroperoxy-(5Z,8Z,10E,14Z)-eicosatetraenoate => 12-oxo-(5Z,8Z,10E,14Z)-eicosatetraenoate + H2O [RHEA:37944]
- 1 N-[omega-(9R)-hydroperoxy-(10E,12Z)-octadecadienoyloxy]acyl-beta-D-glucosyl-(11)-octadecasphing-4E-enine => 1 N-[omega-(9R,10R)-epoxy-(13R)-hydroxy-(11E)-octadecadienoyloxy]acyl-beta-D-glucosyl-(11)-octadecasphing-4E-enine [RHEA:40504]

The entry described above is ALOXE3 (Hydroperoxide isomerase ALOXE3, Q9BYJ1), Homo sapiens.